# PreQ1 regulon

Organism: Haemophilus parasuis SH0165
Source: RegPrecise 3
Regulator type: RNA regulatory element
Size: 3 genes in 1 operons
Method: comparative genomics reconstruction; positions are relative to the first gene's start codon

Regulated operons:
Operon queC-queD-queE
  Element: TTCAACCGTGGTTCG... at -49 (score 46.4)
  queC (HAPS_1387): Queuosine Biosynthesis QueC ATPase
  queD (HAPS_1386): Queuosine biosynthesis QueD, PTPS-I
  queE (HAPS_1385): Queuosine Biosynthesis QueE Radical SAM

Biological process: Queuosine biosynthesis
Effector: Pre-queuosine1
Regulator family: RF00522
Regulog: PreQ1 - Pasteurellales
